capsule polysaccharide biosynthesis locus of Bacteroides fragilis (PUL0516)

Experimentally studied polysaccharide utilization locus (dbCAN-PUL).
Substrate: capsule polysaccharide
Direction: biosynthesis
Organism: Bacteroides fragilis
Genome: NC_006347.1, 4458698-4472977
Loci: BF3911-BF3923
Evidence: sequence homology analysis, microscopy
PMID: 20829291
CAZyme families: GT4,GT4,GT2,GT4
Paper: Twenty-eight divergent polysaccharide loci specifying within- and amongst-strain capsule diversity in three strains of Bacteroides fragilis. 20829291, Microbiology (Reading). 2010 Nov;156(Pt 11):3255-3269. doi: 10.1099/mic.0.042978-0. Epub 2010 Sep 9.

Comparison of the complete genome sequence of Bacteroides fragilis 638R, originally isolated in the USA, was made with two previously sequenced strains isolated in the UK (NCTC 9343) and Japan (YCH46). The presence of 10 loci containing genes associated with polysaccharide (PS) biosynthesis, each including a putative Wzx flippase and Wzy polymerase, was confirmed in all three strains, despite a lack of cross-reactivity between NCTC 9343 and 638R surface PS-specific antibodies by immunolabelling and microscopy. Genomic comparisons revealed an exceptional level of PS biosynthesis locus diversity. Of the 10 divergent PS-associated loci apparent in each strain, none is similar between NCTC 9343 and 638R. YCH46 shares one locus with NCTC 9343, confirmed by mAb labelling, and a second different locus with 638R, making a total of 28 divergent PS biosynthesis loci amongst the three strains. The lack of expression of the phase-variable large capsule (LC) in strain 638R, observed in NCTC 9343, is likely to be due to a point mutation that generates a stop codon within a putative initiating glycosyltransferase, necessary for the expression of the LC in NCTC 9343. Other major sequence differences were observed to arise from different numbers and variety of inserted extra-chromosomal elements, in particular prophages. Extensive horizontal gene transfer has occurred within these strains, despite the presence of a significant number of divergent DNA restriction and modification systems that act to prevent acquisition of foreign DNA. The level of amongst-strain diversity in PS biosynthesis loci is unprecedented.

Genes in order:

BF_RS18570, 1-588 (-): transporter, TC 9.B.18.1.2
BF_RS18575, 620-1843 (-)
BF_RS18580, 1851-2456 (-)
BF_RS18585, 2444-3658 (-)
BF_RS18590, 3665-4879 (-): CAZyme, GT4
BF_RS18595, 4912-5862 (-)
BF_RS18600, 5876-6940 (-): CAZyme, GT4
BF_RS18605, 6864-8264 (-): transporter, TC 9.B.67.3.3
BF_RS18610, 8296-9315 (-): CAZyme, GT2_Glycos_transf_2 + GT2
BF_RS18615, 9321-10634 (-)
BF_RS18620, 10649-11701 (-)
BF_RS18625, 11706-12863 (-): CAZyme, GT4
BF_RS18630, 12856-14280 (-): transporter, TC 2.A.66.2.6